EC 2.7.2.14: branched-chain-fatty-acid kinase

Other names: isobutyrate kinase
Class: Transferases (EC 2.-.-.-) > Transferring phosphorus-containing groups (EC 2.7.-.-) > Phosphotransferases with a carboxy group as acceptor (EC 2.7.2.-)
Reaction catalysed:
- 2-methylpropanoate + ATP = 2-methylpropanoyl phosphate + ADP
Rhea reactions: 2-methylpropanoate + ATP = 2-methylpropanoyl phosphate + ADP (RHEA:24156)
Comments:
- 3-methylbutanoate, 2-methylbutanoate, pentanoate, butanoate, and propanoate can also act as acceptors (cf. EC 2.7.2.7).
